Relations of Homo sapiens ISM1 in Comparative Toxicogenomics Database, through Pathway Commons
Pathway Commons computed the links between genes from records about chemicals. Many just mean that two genes share a chemical or a treatment in the cited papers.

ISM1 has its expression controlled by INS [PMID 28628672]; NOG [PMID 27188386].
ISM1 is affected by 17beta-estradiol [PMID 20660070, 31614463, 32622090, 36828454]; 2,2',4,4'-Tetrabromodiphenyl ether [PMID 19095052]; 2,3,7,8-tetrachlorodibenzodioxine [PMID 21632981]; 3-isobutyl-1-methyl-7H-xanthine [PMID 28628672]; 8-Br-cAMP [PMID 20147733]; N-methyl-4-phenylpyridinium [PMID 24810058]; aflatoxin B1 [PMID 22100608, 30157460]; aristolochic acid A [PMID 33212167]; benzo[a]pyrene [PMID 22610609, 27901495, 30157460, 32234424]; benzo[e]pyrene [PMID 30157460]; bisphenol A [PMID 31601247]; butanal [PMID 26079696]; calcitriol [PMID 16002434, 26485663]; dexamethasone [PMID 22733784, 25047013, 28628672]; dorsomorphin [PMID 27188386]; entinostat [PMID 26272509, 27188386]; fulvestrant [PMID 31601247]; indometacin [PMID 28628672]; leflunomide [PMID 28988120]; methapyrilene [PMID 30157460]; progesterone [PMID 20660070]; rotenone [PMID 29955902]; urethane [PMID 28818685]; valproic acid [PMID 29154799]; zearalenone [PMID 36828454].
ISM1 is affected by zoledronic acid [PMID 24714768].